# The Alkane 1-Monooxygenase (A1MO) Family (TC 9.B.450)

Transporter Classification Database family. Class 9: Incompletely Characterized Transport Systems; subclass 9.B: Putative transport proteins. 3 transport systems.

9.B.450.1.1  Alkane 1-monooxygenase (AlkB) of 401 aas and 6 TMSs. See family description for details.
  Example: AlkB of Pseudomonas oleovorans
  Substrates: fatty acid, alkane
  Protein: alkB (P12691) - Alkane 1-monooxygenase - Ectopseudomonas oleovorans (Pseudomonas oleovorans) - 5 TMS - Cell inner membrane / Multi-pass membrane protein

9.B.450.1.2  Uncharacterized protein of 353 aas and 6 TMSs
  Example: UP of Candidatus Poseidoniales archaeon
  Protein: DAC57636.1 - MAG TPA: hypothetical protein D7I08_05425 - Candidatus Poseidoniales archaeon - 5 TMS

9.B.450.1.3  Uncharacterized protein of 336 aas and probably 6 TMSs.
  Example: UP of Euryarchaeota archaeon
  Protein: MAD56197.1 - MAG: hypothetical protein CL974_01480 - Euryarchaeota archaeon - 6 TMS